An enzyme

Reaction:
* alpha-Kdo-(2->8)-alpha-Kdo-(2->4)-alpha-Kdo-(2->6)-lipid IVA + CMP-beta-Kdo = alpha-Kdo-(2->8)-[alpha-Kdo-(2->4)]-alpha-Kdo-(2->4)-alpha-Kdo-(2->6)-lipid IVA + CMP

Reactions in KEGG:
* alpha-Kdo-(2->8)-alpha-Kdo-(2->4)-alpha-Kdo-(2->6)-lipid IVA + CMP-3-deoxy-D-manno-octulosonate <=> alpha-Kdo-(2->8)-[alpha-Kdo-(2->4)]-alpha-Kdo-(2->4)-alpha-Kdo-(2->6)-lipid IVA + CMP (R09765)
* alpha-Kdo-(2->8)-alpha-Kdo-(2->4)-alpha-Kdo-(2->6)-lipid IVA + CMP-3-deoxy-D-manno-octulosonate <=> alpha-Kdo-(2->8)-[alpha-Kdo-(2->4)]-alpha-Kdo-(2->4)-alpha-Kdo-(2->6)-lipid IVA + CMP (R09766)

Substrates:
* alpha-Kdo-(2->8)-alpha-Kdo-(2->4)-alpha-Kdo-(2->6)-lipid IVA; CMP-beta-Kdo

Products:
* alpha-Kdo-(2->8)-[alpha-Kdo-(2->4)]-alpha-Kdo-(2->4)-alpha-Kdo-(2->6)-lipid IVA; CMP

The enzyme described above: (Kdo)3-lipid IVA (2-4) 3-deoxy-D-manno-octulosonic acid transferase
EC 2.4.99.15
Class: Transferases > Glycosyltransferases > Transferring other glycosyl groups
Systematic name: CMP-3-deoxy-D-manno-oct-2-ulosonate:(Kdo)3-lipid IVA 3-deoxy-D-manno-oct-2-ulosonate transferase [(2->4) glycosidic bond-forming]
Also called: Kdo transferase; waaA (gene name); kdtA (gene name); 3-deoxy-D-manno-oct-2-ulosonic acid transferase; 3-deoxy-manno-octulosonic acid transferase; (KDO)3-lipid IVA (2-4) 3-deoxy-D-manno-octulosonic acid transferase

Comment:
* The enzyme from Chlamydia psittaci transfers four Kdo residues to lipid A, forming a branched tetrasaccharide with the structure alpha-Kdo-(2,8)-[alpha-Kdo-(2,4)]-alpha-Kdo-(2,4)-alpha-Kdo (cf. EC 2.4.99.12 [lipid IVA 3-deoxy-D-manno-octulosonic acid transferase], EC 2.4.99.13 [(Kdo)-lipid IVA 3-deoxy-D-manno-octulosonic acid transferase], and EC 2.4.99.14 [(Kdo)2-lipid IVA (2-8) 3-deoxy-D-manno-octulosonic acid transferase]).

Orthologs:
* 3-deoxy-D-manno-octulosonic-acid transferase (kdtA, waaA, K02527): Arabidopsis KDTA; E. coli waaA

History:
* EC 2.4.99.15 created 2010, modified 2011

References:
* Brabetz W et al. Comparative analyses of secondary gene products of 3-deoxy-D-manno-oct-2-ulosonic acid transferases from Chlamydiaceae in Escherichia coli K-12. Eur J Biochem 267:5458-65 (2000) PMID:10951204
* Holst O et al. The structures of oligosaccharide bisphosphates isolated from the lipopolysaccharide of a recombinant Escherichia coli strain expressing the gene gseA [3-deoxy-D-manno-octulopyranosonic acid (Kdo) transferase] of Chlamydia psittaci 6BC. Eur J Biochem 229:194-200 (1995) PMID:7744029
